Dimethylallyl diphosphate biosynthesis in Halorhodospira halophila (strain DSM 244 / SL1) (Ectothiorhodospira halophila (strain DSM 244 / SL1))

Class: Isoprenoid biosynthesis

Sub-pathway: dimethylallyl diphosphate from isopentenyl diphosphate
Step 1 of 1: Isopentenyl-diphosphate Delta-isomerase, gene idi (Hhal_1623), UniProt A1WXH5, EC 5.3.3.2
  isopentenyl diphosphate = dimethylallyl diphosphate [RHEA:23284]
  Cofactors: Mg(2+), Mn(2+)
  Location: Cytoplasm
  Function: Catalyzes the 1,3-allylic rearrangement of the homoallylic substrate isopentenyl (IPP) to its highly electrophilic allylic isomer, dimethylallyl diphosphate (DMAPP).
  Evidence for the pathway: by sequence model
